Possible Homo sapiens genes, matched automatically to the figure's text: TLR4, SOCS1, MAL, MYD88, SOCS3, IRF3

Caption: Role of SOCS proteins in the regulation of the signaling pathways induced by recognition of gram-negative bacteria. Recognition of gram-negative bacteria through LPS by TLR4. Activation by LPS of TLR4 leads to the activation of transcription factor NF-κB and MAP kinases (JNK, p38, ERK) by myeloid differentiation factor 88 (MyD88)-dependent pathway, serine/threonine kinase IL-1R-associated kinase 4 (IRAK-4), and TNFR-associated factor 6 (TRAF-6) resulting in the induction of essential cytokines and chemokines (Nakagawa et al., ; Qin et al., ; Freudenberg et al., ; Hu et al., ). The regulation of TLR signaling by the specific SOCS protein involved is highlighted in red.
Paper: SOCS Proteins as Regulators of Inflammatory Responses Induced by Bacterial Infections: A Review. Skyla A. Duncan, et al. Front Microbiol. 2017;8:2431. PMC5733031, F1
Pathway figure: Role of SOCS proteins in the regulation of the signaling pathways induced by recognition of gram-negative bacteria
